Organism: Homo sapiens

Complexes listed under this subunit:
1. [this subunit] x3 [PDB; PDB:3kgr, PDB:3rp1]

Subunit: LAIR1